One subsystem of Human-GEM, a genome-scale metabolic model of Homo sapiens: 4012 reactions and 533 genes (part 19 of 22).

reaction | equation | compartment | EC | gene rule | PMID
Transport of Lysopc A C26:1 (Delta 5) | Lysopc A C26:1 (Delta 5) [extracellular] <=> Lysopc A C26:1 (Delta 5) [cytosol] | several | - | - | -
Transport of Lysopc A C28:1 (Delta 5) | Lysopc A C28:1 (Delta 5) [extracellular] <=> Lysopc A C28:1 (Delta 5) [cytosol] | several | - | - | -
Transport of Lysopc A C28:0 | Lysopc A C28:0 [extracellular] <=> Lysopc A C28:0 [cytosol] | several | - | - | -
Transport of 3-Hydroxy Butyryl Carnitine | 3-Hydroxy Butyryl Carnitine [extracellular] <=> 3-Hydroxy Butyryl Carnitine [cytosol] | several | - | - | 11489939, 17347912, 20157782
Transport of 3-Hydroxydodecanoylcarnitine | 3-Hydroxydodecanoylcarnitine [extracellular] <=> 3-Hydroxydodecanoylcarnitine [cytosol] | several | - | - | 15535801
Transport of 3-Hydroxydecanoylcarnitine | 3-Hydroxydecanoylcarnitine [extracellular] <=> 3-Hydroxydecanoylcarnitine [cytosol] | several | - | - | 19720082
Transport of 3-Hydroxyhexadecenoylcarnitine | 3-Hydroxyhexadecenoylcarnitine [extracellular] <=> 3-Hydroxyhexadecenoylcarnitine [cytosol] | several | - | - | 19720082
Transport of 3-Hydroxyhexadecanoylcarnitine | 3-Hydroxyhexadecanoylcarnitine [extracellular] <=> 3-Hydroxyhexadecanoylcarnitine [cytosol] | several | - | - | 19720082
Transport of 3-Hydroxy-Isovaleryl Carnitine | 3-Hydroxy-Isovaleryl Carnitine [extracellular] <=> 3-Hydroxy-Isovaleryl Carnitine [cytosol] | several | - | - | 19720082
Transport of 3-Hydroxyoctadecadienoylcarnitine | 3-Hydroxyoctadecadienoylcarnitine [extracellular] <=> 3-Hydroxyoctadecadienoylcarnitine [cytosol] | several | - | - | -
Transport of 3-Hydroxyoctadecanoyl Carnitine | 3-Hydroxyoctadecanoyl Carnitine [extracellular] <=> 3-Hydroxyoctadecanoyl Carnitine [cytosol] | several | - | - | 19720082
Transport of 3-Hydroxy-Octadecenoyl Carnitine | 3-Hydroxy-Octadecenoyl Carnitine [extracellular] <=> 3-Hydroxy-Octadecenoyl Carnitine [cytosol] | several | - | - | 19720082
Transport of 3-Hydroxy-Tetradecanoyl Carnitine | 3-Hydroxy-Tetradecanoyl Carnitine [extracellular] <=> 3-Hydroxy-Tetradecanoyl Carnitine [cytosol] | several | - | - | 20583174
Transport of 3-Hydroxy Tetradecenoyl-7-Carnitine | 3-Hydroxy Tetradecenoyl-7-Carnitine [extracellular] <=> 3-Hydroxy Tetradecenoyl-7-Carnitine [cytosol] | several | - | - | 21281499
Transport of 3-Hydroxy Trans7, 10-Hexadecadienoyl Carnitine | 3-Hydroxy Trans7,10-Hexadecadienoyl Carnitine [extracellular] <=> 3-Hydroxy Trans7,10-Hexadecadienoyl Carnitine [cytosol] | several | - | - | 21281499
Transport of 3-Hydroxy Trans5, 8Tetradecadienoyl Carnitine | 3-Hydroxy Trans5,8Tetradecadienoyl Carnitine [extracellular] <=> 3-Hydroxy Trans5,8Tetradecadienoyl Carnitine [cytosol] | several | - | - | 21281499
Transport of Decenoyl Carnitine | Decenoyl Carnitine [extracellular] <=> Decenoyl Carnitine [cytosol] | several | - | - | 19720082
Transport of Decanoyl Carnitine | Decanoyl Carnitine [extracellular] <=> Decanoyl Carnitine [cytosol] | several | - | - | 19720082
Transport of Sebacoyl Carnitine | Sebacoyl Carnitine [extracellular] <=> Sebacoyl Carnitine [cytosol] | several | - | - | 3119938, 6959231
Transport of Dodecanedioyl Carnitine | Dodecanedioyl Carnitine [extracellular] <=> Dodecanedioyl Carnitine [cytosol] | several | - | - | 16146704
Transport of hexadecanedioic acid mono-L-carnitine ester | hexadecanedioic acid mono-L-carnitine ester [extracellular] <=> hexadecanedioic acid mono-L-carnitine ester [cytosol] | several | - | - | 2064600
Transport of Malonyl Carnitine | malonyl-carnitine [extracellular] <=> malonyl-carnitine [cytosol] | several | - | - | 19720082
Transport of Succinyl Carnitine | Succinyl Carnitine [extracellular] <=> Succinyl Carnitine [cytosol] | several | - | - | 9266369
Transport of Tiglyl Carnitine | Tiglyl Carnitine [extracellular] <=> Tiglyl Carnitine [cytosol] | several | - | - | 20157782
Transport of Glutaryl Carnitine | Glutaryl Carnitine [extracellular] <=> Glutaryl Carnitine [cytosol] | several | - | - | 19720082
Transport of Adipoyl Carnitine | Adipoyl Carnitine [extracellular] <=> Adipoyl Carnitine [cytosol] | several | - | - | 19720082
Transport of Octenoyl Carnitine | Octenoyl Carnitine [extracellular] <=> Octenoyl Carnitine [cytosol] | several | - | - | 12828998
Transport of Octanoyl Carnitine | L-octanoylcarnitine [extracellular] <=> L-octanoylcarnitine [cytosol] | several | - | - | 19720082
Transport of Suberyl Carnitine | Suberyl Carnitine [extracellular] <=> Suberyl Carnitine [cytosol] | several | - | - | 6959231
Transport of Lauroyl Carnitine | dodecanoylcarnitine [extracellular] <=> dodecanoylcarnitine [cytosol] | several | - | - | 12828998, 20026021, 21463612, 9498103
Transport of Dodecenoyl Carnitine | Dodecenoyl Carnitine [extracellular] <=> Dodecenoyl Carnitine [cytosol] | several | - | - | 20026021
Transport of Decadienoyl Carnitine | Decadienoyl Carnitine [extracellular] <=> Decadienoyl Carnitine [cytosol] | several | - | - | 21215187
Transport of Isovaleryl Carnitine | Isovaleryl Carnitine [extracellular] <=> Isovaleryl Carnitine [cytosol] | several | - | - | 19720082
Transport of Tetradecadienoyl Carnitine | Tetradecadienoyl Carnitine [extracellular] <=> Tetradecadienoyl Carnitine [cytosol] | several | - | - | 19720082
Transport of Tetradecenoyl Carnitine | Tetradecenoyl Carnitine [extracellular] <=> Tetradecenoyl Carnitine [cytosol] | several | - | - | 19720082
Intracellular Transport for Benzoyl-Glycine | hippurate [mitochondria] <=> hippurate [cytosol] | several | - | - | -
Transport of Hippurate (Benzoylglycine), Extracellular | hippurate [cytosol] <=> hippurate [extracellular] | several | - | - | -
Transport of Phenylacetylglycine, Mitochondrial | phenylacetylglycine [mitochondria] <=> phenylacetylglycine [cytosol] | several | - | - | -
Transport of phenylacetylglycine | phenylacetylglycine [cytosol] <=> phenylacetylglycine [extracellular] | several | - | - | 19072164
Transport of Homocystine | L-Homocystine [cytosol] <=> L-Homocystine [extracellular] | several | - | - | -
Transport of Phosphatidate, Mitochondrial | phosphatidate-LD-TAG pool [cytosol] <=> phosphatidate-LD-TAG pool [mitochondria] | several | - | - | 22041191
3-Methoxytyramine Secretion via Secretory Vesicle (ATP Driven) | 3 3-methoxytyramine [cytosol] + 2 ATP [cytosol] + 2 H2O [cytosol] => 3 3-methoxytyramine [extracellular] + 2 ADP [cytosol] + 2 H+ [cytosol] + 2 Pi [cytosol] | several | - | - | 21749716
Homocysteine Transport, Extracellular | homocysteine [extracellular] <=> homocysteine [cytosol] | several | - | - | 21749716
transport of H+ (extracellular to cytosol) | H+ [extracellular] <=> H+ [cytosol] | several | - | HVCN1 or OTOP1 or OTOP2 or OTOP3 | 21749716
Core4 (Mucin O-Glycan) Export | core 4 [Golgi apparatus] => core 4 [extracellular] | several | - | - | 25901891
Core5 (Mucin O-Glycan) Export | core 5 [Golgi apparatus] => core 5 [extracellular] | several | - | - | 25901891
Core7 (Mucin O-Glycan) Export | core 7 [Golgi apparatus] => core 7 [extracellular] | several | - | - | 25901891
Core8 (Mucin O-Glycan) Export | core 8 [Golgi apparatus] => core 8 [extracellular] | several | - | - | 25901891
Dst_Antigen (Mucin O-Glycan) Export | disialyl-T antigen [Golgi apparatus] => disialyl-T antigen [extracellular] | several | - | - | 25901891
Galactosamine Import | D-Galactosamine [extracellular] <=> D-Galactosamine [cytosol] | several | - | - | 25901891
Menaquinone Secretion/ Uptake (Menaquinone 10) | Menaquinone-10 [cytosol] <=> Menaquinone-10 [extracellular] | several | - | - | 25901891
Menaquinone Secretion/ Uptake (Menaquinone 11) | Menaquinone-11 [cytosol] <=> Menaquinone-11 [extracellular] | several | - | - | 25901891
Menaquinone Secretion/ Uptake (Menaquinone 7) | Menaquinone-7 [cytosol] <=> Menaquinone-7 [extracellular] | several | - | - | 25901891
Menaquinone Secretion/ Uptake (Menaquinone 9) | Menaquinone-9 [cytosol] <=> Menaquinone-9 [extracellular] | several | - | - | 25901891
De-Fuc Form of Pa6 (W/O Peptide Linkage) Transport, Lysosome to Extracellular | de-Fuc form of PA6 (wo peptide linkage) [extracellular] <=> de-Fuc form of PA6 (wo peptide linkage) [cytosol] | several | - | - | 25901891
Stn_Antigen (Mucin O-Glycan) Export | sialyl-Tn antigen [Golgi apparatus] => sialyl-Tn antigen [extracellular] | several | - | - | 25901891
Lipoamide Transport | lipoamide [extracellular] <=> lipoamide [cytosol] | several | - | - | 17536819
Transport of Lipoamide, Mitochondrial | lipoamide [cytosol] <=> lipoamide [mitochondria] | several | - | - | -
Transport of F1Alpha, Lysosomal | F1alpha [extracellular] <=> F1alpha [lysosome] | several | - | - | -
transport of F1alpha (Golgi apparatus to lysosome) | F1alpha [Golgi apparatus] <=> F1alpha [lysosome] | several | - | - | -
Transport of F1Alpha, Golgi Apparatus | F1alpha [extracellular] <=> F1alpha [Golgi apparatus] | several | - | - | -
Transport of gncore 1, Golgi Apparatus | glcnac-alpha-1,4-core 1 [Golgi apparatus] <=> glcnac-alpha-1,4-core 1 [cytosol] | several | - | - | -
Extracellular Transport of gncore 1 | glcnac-alpha-1,4-core 1 [cytosol] <=> glcnac-alpha-1,4-core 1 [extracellular] | several | - | - | -
Transport of 3-Hydroxy-Isobutyrate, Mitochondrial | 3-hydroxyisobutyrate [mitochondria] => 3-hydroxyisobutyrate [cytosol] | several | - | - | -
Transport of 3-Hydroxy-2-Methylpropanoate, Diffusion | 3-hydroxyisobutyrate [cytosol] <=> 3-hydroxyisobutyrate [extracellular] | several | - | - | -
Transport of 3-Hydroxypropionate, Mitochondrial | hydracrylate [cytosol] <=> hydracrylate [mitochondria] | several | - | - | -
Transport of N-Acetyl-L-Glutamate, Mitochondrial | N-acetyl-L-glutamate [cytosol] <=> N-acetyl-L-glutamate [mitochondria] | several | - | - | -
Transport of Phosphatidyl Glycerol Phosphate, Mitochondrial | PGP-CL pool [mitochondria] <=> PGP-CL pool [cytosol] | several | - | - | -
Transport of O-Methylhippurate, Extracellular | O-methylhippurate [cytosol] <=> O-methylhippurate [extracellular] | several | - | - | 4436409
Transport of 5Alpha-Cholest-7-En-3Beta-Ol, Endoplasmatic Reticulum | lathosterol [cytosol] <=> lathosterol [endoplasmic reticulum] | several | - | - | -
Transport of Phosphatidylglycerol, Endoplasmatic Reticulum | PG-CL pool [mitochondria] <=> PG-CL pool [cytosol] | several | - | - | -
Phosphatidylglycerol Transport | PG-CL pool [extracellular] <=> PG-CL pool [cytosol] | several | - | - | 2164460, 6290284
Phosphatidylglycerol Transport by ABCa3 | ATP [cytosol] + H2O [cytosol] + PG-CL pool [cytosol] => ADP [cytosol] + H+ [cytosol] + PG-CL pool [extracellular] + Pi [cytosol] | several | - | ABCA3 | -
Transport of Phosphorylase-Limit Dextrin | glycogenin G4G4 [cytosol] <=> glycogenin G4G4 [extracellular] | several | - | - | -
Transport of 3Alpha, 7Alpha-Dihydroxy-5Beta-Cholestanate, Active Transport | 3alpha,7alpha-dihydroxy-5beta-cholestanate [cytosol] + ATP [cytosol] + H2O [cytosol] => 3alpha,7alpha-dihydroxy-5beta-cholestanate [extracellular] + ADP [cytosol] + H+ [cytosol] + Pi [cytosol] | several | - | ABCB11 or ABCC3 or ABCC11 | 19498215
Transport of 3Alpha, 7Alpha-Dihydroxy-5Beta-Cholestanate, Sodium Symport | 3alpha,7alpha-dihydroxy-5beta-cholestanate [cytosol] + Na+ [cytosol] <=> 3alpha,7alpha-dihydroxy-5beta-cholestanate [extracellular] + Na+ [extracellular] | several | - | SLC10A1 | 19498215
ATP-driven transport of 3alpha,7alpha,12alpha-trihydroxy-5beta-cholestanate (cytosol to extracellular) | 3alpha,7alpha,12alpha-trihydroxy-5beta-cholestanate [cytosol] + ATP [cytosol] + H2O [cytosol] => 3alpha,7alpha,12alpha-trihydroxy-5beta-cholestanate [extracellular] + ADP [cytosol] + H+ [cytosol] + Pi [cytosol] | several | - | ABCB11 or ABCC3 or ABCC11 | 19498215
transport of 3alpha,7alpha,12alpha-trihydroxy-5beta-cholestanate (cytosol to extracellular) | 3alpha,7alpha,12alpha-trihydroxy-5beta-cholestanate [cytosol] + Na+ [cytosol] <=> 3alpha,7alpha,12alpha-trihydroxy-5beta-cholestanate [extracellular] + Na+ [extracellular] | several | - | SLC10A1 | 19498215
Transport of 5Beta-Cholestane-3Alpha, 7Alpha, 26-Triol, Active Transport | 5beta-cholestane-3alpha,7alpha,26-triol [cytosol] + ATP [cytosol] + H2O [cytosol] => 5beta-cholestane-3alpha,7alpha,26-triol [extracellular] + ADP [cytosol] + H+ [cytosol] + Pi [cytosol] | several | - | ABCB11 or ABCC3 or ABCC11 | 19498215
Transport of 5Beta-Cholestane-3Alpha, 7Alpha, 26-Triol, Sodium Symport | 5beta-cholestane-3alpha,7alpha,26-triol [cytosol] + Na+ [cytosol] <=> 5beta-cholestane-3alpha,7alpha,26-triol [extracellular] + Na+ [extracellular] | several | - | SLC10A1 | 19498215
Transport of 7-Ketolithocholate, Active Transport | ATP [cytosol] + H2O [cytosol] + 7-Ketolithocholate [cytosol] => ADP [cytosol] + H+ [cytosol] + Pi [cytosol] + 7-Ketolithocholate [extracellular] | several | - | ABCB11 or ABCC3 or ABCC11 | 19498215
Transport of 7-Ketolithocholate, Sodium Symport | Na+ [cytosol] + 7-Ketolithocholate [cytosol] <=> Na+ [extracellular] + 7-Ketolithocholate [extracellular] | several | - | SLC10A1 | 19498215
Transport of Glycylleucine by the Apical Pept1 Amino Acid Transporters | H+ [extracellular] + Glycylleucine [extracellular] => H+ [cytosol] + Glycylleucine [cytosol] | several | - | SLC15A1 | 7858848, 14965252, 14977407, 10330047
Menaquinone Secretion/ Uptake (Menaquinone 8) | Menaquinone-8 [cytosol] <=> Menaquinone-8 [extracellular] | several | - | - | 25901891
Transport of Phenylpyruvate via Proton Symport | H+ [extracellular] + phenylpyruvate [extracellular] <=> H+ [cytosol] + phenylpyruvate [cytosol] | several | - | SLC16A7 or SLC16A3 or SLC16A1 | 4418160
Transport of Phenylpyruvate via Proton Symport, Mitochondrial | H+ [mitochondria] + phenylpyruvate [mitochondria] <=> H+ [cytosol] + phenylpyruvate [cytosol] | several | - | MPC1 and MPC2 | 22883228, 25748677
Transport of 3-Methoxy-4-Hydroxymandelate, Mitochondrial | vanillylmandelate [mitochondria] => vanillylmandelate [cytosol] | several | - | - | 15317907
Transport 3-Methoxy-4-Hydroxymandelate, Extracellular | vanillylmandelate [cytosol] => vanillylmandelate [extracellular] | several | - | - | 15317907
Transport of Glyoxylate, Extracellular | glyoxalate [cytosol] => glyoxalate [extracellular] | several | - | - | 17055076, 23966945
2-Methylbutyrylglycine Transport, Mitochondrial | 2-methylbutyrylglycine [mitochondria] => 2-methylbutyrylglycine [cytosol] | several | - | - | -
3-Methyl-Crotonyl-Glycine Transport, Mitochondrial | 3-methylcrotonoylglycine [mitochondria] => 3-methylcrotonoylglycine [cytosol] | several | - | - | -
Isovalerylglycine Transport, Mitochondrial | isovalerylglycine [mitochondria] => isovalerylglycine [cytosol] | several | - | - | -
Transport of N-Acetyl-Tyrosine into Cytosol | N-Acetyl-Tyrosine [mitochondria] => N-Acetyl-Tyrosine [cytosol] | several | - | - | 7705801, 2507878, 11005799
Secretion of N-Acetyl-Tyrosine | N-Acetyl-Tyrosine [cytosol] => N-Acetyl-Tyrosine [extracellular] | several | - | - | 7705801, 2507878, 11005799
Transport of Succinylacetone | Succinylacetone [cytosol] => Succinylacetone [extracellular] | several | - | - | -
Transport of Acetyl-Vanilalanine | N-Acetylvanilalanine [mitochondria] => N-Acetylvanilalanine [cytosol] | several | - | - | -
Secretion of Acetyl-Vanilalanine | N-Acetylvanilalanine [cytosol] => N-Acetylvanilalanine [extracellular] | several | - | - | -
Secretion of Vanil-Lactate | Vanil-Lactate [cytosol] => Vanil-Lactate [extracellular] | several | - | - | -
Transport of 2-Hydroxy-3-Methyl-Valerate | 2-Hydroxy-3-Methyl-Valerate [cytosol] <=> 2-Hydroxy-3-Methyl-Valerate [extracellular] | several | - | - | -
Transport of 2-Hydroxy-Isovalerate | 2-Hydroxy-Isovalerate [cytosol] <=> 2-Hydroxy-Isovalerate [extracellular] | several | - | - | -
Transport of 2-Methyl-3-Hydroxy-Butyrate, Mitochondrial | 2-Methyl-3-Hydroxy-Butyrate [mitochondria] => 2-Methyl-3-Hydroxy-Butyrate [cytosol] | several | - | - | -
Transport of 2-Methyl-3-Hydroxy-Butyrate, Extracellular | 2-Methyl-3-Hydroxy-Butyrate [cytosol] => 2-Methyl-3-Hydroxy-Butyrate [extracellular] | several | - | - | -
Transport of 2-Methyl-3-Oxo-Valerate, Mitochondrial | 2-Methyl-3-Oxo-Valerate [mitochondria] => 2-Methyl-3-Oxo-Valerate [cytosol] | several | - | - | -
Transport of 2-Methyl-3-Hydroxy-Valerate | 2-Methyl-3-Hydroxy-Valerate [cytosol] => 2-Methyl-3-Hydroxy-Valerate [extracellular] | several | - | - | -
Transport of 3-Hydroxy-3-Methyl-Glutarate | 3-Hydroxy-3-Methyl-Glutarate [cytosol] => 3-Hydroxy-3-Methyl-Glutarate [extracellular] | several | - | - | -
Transport of 3-Methyl-Glutaconate, Mitochondrial | 3-Methyl-Glutaconate [mitochondria] => 3-Methyl-Glutaconate [cytosol] | several | - | - | -
Transport of 3-Methyl-Glutaconate, Extracellular | 3-Methyl-Glutaconate [cytosol] => 3-Methyl-Glutaconate [extracellular] | several | - | - | -
Transport of 3-Methyl-Glutarate | 3-Methyl-Glutarate [cytosol] => 3-Methyl-Glutarate [extracellular] | several | - | - | -
Transport of Propionyl-Glycine, Mitochondrial | Propionyl-Glycine [mitochondria] => Propionyl-Glycine [cytosol] | several | - | - | -
Transport of Propionyl-Glycine, Extracellular | Propionyl-Glycine [cytosol] => Propionyl-Glycine [extracellular] | several | - | - | -
Transport of Mevalonate-Lactone | Mevalonate-Lactone [cytosol] => Mevalonate-Lactone [extracellular] | several | - | - | 11522061
Transport of Tiglylglycine, Mitochondrial | Tiglyl Glycine [mitochondria] => Tiglyl Glycine [cytosol] | several | - | - | -
Transport of Tiglylglycine, Extracellular | Tiglyl Glycine [cytosol] => Tiglyl Glycine [extracellular] | several | - | - | -
Transport of 3-Hydroxy-Glutarate, Mitochondrial | 3-Hydroxy-Glutarate [mitochondria] => 3-Hydroxy-Glutarate [cytosol] | several | - | - | 16573641, 18348873, 16111821
Transport of 3-Hydroxy-Glutarate, Extracellular | 3-Hydroxy-Glutarate [cytosol] => 3-Hydroxy-Glutarate [extracellular] | several | - | - | 16573641, 18348873, 16111821
Transport of Glutaconate, Mitochondrial | Glutaconate [mitochondria] => Glutaconate [cytosol] | several | - | - | 15922108
Transport of Glutaconate, Extracellular | Glutaconate [cytosol] => Glutaconate [extracellular] | several | - | - | 15922108
Transport of 3-Hydroxy-Isovalerate, Mitochondrial | 3-hydroxyisovaleric acid [mitochondria] => 3-hydroxyisovaleric acid [cytosol] | several | - | - | 4684367, 7116632
Transport for Beta-Hydroxy-Beta-Methylbutyrate | 3-hydroxyisovaleric acid [cytosol] <=> 3-hydroxyisovaleric acid [extracellular] | several | - | - | -
Transport of 3-Hydroxy-Adipate, Peroxisomal | 3-Hydroxy-Adipate [peroxisome] => 3-Hydroxy-Adipate [cytosol] | several | - | PXMP2 | 2739576, 19352492
Transport of 3-Hydroxy-Adipate, Extracellular | 3-Hydroxy-Adipate [cytosol] => 3-Hydroxy-Adipate [extracellular] | several | - | - | 2739576
Transportof 3-hydroxy-sebacic acid, Peroxisomal | 3-hydroxy-sebacic acid [peroxisome] => 3-hydroxy-sebacic acid [cytosol] | several | - | PXMP2 | 8295400, 14708889, 1444166, 19352492
Transport of 3-hydroxy-sebacic acid, Extracellular | 3-hydroxy-sebacic acid [cytosol] => 3-hydroxy-sebacic acid [extracellular] | several | - | - | 8295400, 14708889, 1444166
Transport of 3-hydroxy-suberic acid, Peroxisomal | 3-hydroxy-suberic acid [peroxisome] => 3-hydroxy-suberic acid [cytosol] | several | - | PXMP2 | 2001377, 19352492
Transport of 3-hydroxy-suberic acid, Extracellular | 3-hydroxy-suberic acid [cytosol] => 3-hydroxy-suberic acid [extracellular] | several | - | - | 2001377
Transport of 5-Hydroxy-Hexanoate, Extracellular | 5-hydroxyhexanoic acid [cytosol] => 5-hydroxyhexanoic acid [extracellular] | several | - | - | 8371066
Transport of 7-Hydroxy-Octanoate, Extracellular | 7-Hydroxy-Octanoate [cytosol] => 7-Hydroxy-Octanoate [extracellular] | several | - | - | 8799296, 2094705
Transport of ethylmalonic acid | ethylmalonic acid [cytosol] => ethylmalonic acid [extracellular] | several | - | - | 500826, 8283379, 22133302, 8725270
Transport of Hexanoyl-Glycine | Hexanoyl-Glycine [cytosol] => Hexanoyl-Glycine [extracellular] | several | - | - | 500826, 8283379, 22133302, 8725270
Transport of Methyl-Succinate | Methyl-Succinate [cytosol] => Methyl-Succinate [extracellular] | several | - | - | 8799296, 2094705
Transport of Suberyl-Glycine | Suberyl-Glycine [cytosol] => Suberyl-Glycine [extracellular] | several | - | - | 2775902, 947635
Transport of 4-Hydroxy-Butyrate, Mitochondrial | 4-Hydroxy-Butyrate [mitochondria] => 4-Hydroxy-Butyrate [cytosol] | several | - | - | 9553943, 3126356
Transport of 4-Hydroxy-Butyrate, Extracellular | 4-Hydroxy-Butyrate [cytosol] => 4-Hydroxy-Butyrate [extracellular] | several | - | - | 9553943, 3126356
1-Alkyl 2-Acylglycerol 3-Phosphocholine Transport | 1-alkyl-2-lysoglycerol-3-phosphocholine [cytosol] + ATP [cytosol] + H2O [cytosol] => 1-alkyl-2-lysoglycerol-3-phosphocholine [extracellular] + ADP [cytosol] + H+ [cytosol] + Pi [cytosol] | several | 7.6.2.2, 7.6.2.1 | ABCB4 or ATP8B1 or ATP8B2 or ABCA1 or ATP10A | 9070263, 11355874, 25947375
Transport of 1-Alkyl 2-Acteylglycerol 3-Phosphocholine | 2-acetyl-1-alkyl-sn-glycero-3-phosphocholine [cytosol] + ATP [cytosol] + H2O [cytosol] => 2-acetyl-1-alkyl-sn-glycero-3-phosphocholine [extracellular] + ADP [cytosol] + H+ [cytosol] + Pi [cytosol] | several | 7.6.2.2, 7.6.2.1 | ABCB4 or ATP8B1 or ATP8B2 or ABCA1 or ATP10A | 9070263, 11355874, 25947375
Transport of 1-Phosphatidyl-1D-Myo-Inositol | PI pool [cytosol] <=> PI pool [extracellular] | several | - | - | 8145081, 10856719
Transport of 1-Palmitoylglycerophosphoinositol | 1-Palmitoylglycerophosphoinositol [cytosol] <=> 1-Palmitoylglycerophosphoinositol [extracellular] | several | - | - | 8145081, 10856719
Transport of 1-Arachidonoylglycerophosphoinositol | 1-Arachidonoylglycerophosphoinositol [cytosol] <=> 1-Arachidonoylglycerophosphoinositol [extracellular] | several | - | - | 8145081, 10856719
Transport of 1-Stearoylglycerophosphoinositol | 1-Stearoylglycerophosphoinositol [cytosol] <=> 1-Stearoylglycerophosphoinositol [extracellular] | several | - | - | 8145081, 10856719
Transport of Sphingomyeline | SM pool [cytosol] => SM pool [extracellular] | several | - | - | -
Transport of Sphingomyelin (D18:0/24:1) | Sm (D18:0/24:1), Sphingomyelin [cytosol] <=> Sm (D18:0/24:1), Sphingomyelin [extracellular] | several | - | - | 11581500, 10856719
Transport of Sphingomyelin (D18:1/14:0) | Sm (D18:1/14:0), Sphingomyelin [cytosol] <=> Sm (D18:1/14:0), Sphingomyelin [extracellular] | several | - | - | 11581500, 10856719
Transport of Sphingomyelin (D18:1/15:0) | Sm (D18:1/15:0), Sphingomyelin [cytosol] <=> Sm (D18:1/15:0), Sphingomyelin [extracellular] | several | - | - | 11581500, 10856719
Transport of Sphingomyelin (D18:1/16:0) | Sm (D18:1/16:0), Sphingomyelin [cytosol] <=> Sm (D18:1/16:0), Sphingomyelin [extracellular] | several | - | - | 11581500, 10856719
Transport of Sphingomyelin (D18:1/16:1) | Sm (D18:1/16:1), Sphingomyelin [cytosol] <=> Sm (D18:1/16:1), Sphingomyelin [extracellular] | several | - | - | 11581500, 10856719
Transport of Sphingomyelin (D18:1/17:0) | Sm (D18:1/17:0), Sphingomyelin [cytosol] <=> Sm (D18:1/17:0), Sphingomyelin [extracellular] | several | - | - | 11581500, 10856719
Transport of Sphingomyelin (D18:1/18:0) | Sm (D18:1/18:0), Sphingomyelin [cytosol] <=> Sm (D18:1/18:0), Sphingomyelin [extracellular] | several | - | - | 11581500, 10856719
Transport of Sphingomyelin (D18:1/18:1) | Sm (D18:1/18:1), Sphingomyelin [cytosol] <=> Sm (D18:1/18:1), Sphingomyelin [extracellular] | several | - | - | 11581500, 10856719
Transport of Sphingomyelin (D18:1/20:0) | Sm (D18:1/20:0), Sphingomyelin [cytosol] <=> Sm (D18:1/20:0), Sphingomyelin [extracellular] | several | - | - | 11581500, 10856719
Transport of Sphingomyelin (D18:1/20:1) | Sm (D18:1/20:1), Sphingomyelin [cytosol] <=> Sm (D18:1/20:1), Sphingomyelin [extracellular] | several | - | - | 11581500, 10856719
Transport of Sphingomyelin (D18:1/21:0) | Sm (D18:1/21:0), Sphingomyelin [cytosol] <=> Sm (D18:1/21:0), Sphingomyelin [extracellular] | several | - | - | 11581500, 10856719
Transport of Sphingomyelin (D18:1/22:0) | Sm (D18:1/22:0), Sphingomyelin [cytosol] <=> Sm (D18:1/22:0), Sphingomyelin [extracellular] | several | - | - | 11581500, 10856719
Transport of Sphingomyelin (D18:1/22:1) | Sm (D18:1/22:1), Sphingomyelin [cytosol] <=> Sm (D18:1/22:1), Sphingomyelin [extracellular] | several | - | - | 11581500, 10856719
Transport of Sphingomyelin (D18:1/23:0) | Sm (D18:1/23:0), Sphingomyelin [cytosol] <=> Sm (D18:1/23:0), Sphingomyelin [extracellular] | several | - | - | 11581500, 10856719
Transport of Sphingomyelin (D18:0/24:0) | Sm (D18:0/24:0), Sphingomyelin [cytosol] <=> Sm (D18:0/24:0), Sphingomyelin [extracellular] | several | - | - | 11581500, 10856719
Transport of Sphingomyelin (D18:0/25:0) | Sm (D18:0/25:0), Sphingomyelin [cytosol] <=> Sm (D18:0/25:0), Sphingomyelin [extracellular] | several | - | - | 11581500, 10856719
Extracellular Transport of Digalactosylceramidesulfate, Active Transport | ATP [cytosol] + digalactosylceramidesulfate [cytosol] + H2O [cytosol] => ADP [cytosol] + digalactosylceramidesulfate [extracellular] + H+ [cytosol] + Pi [cytosol] | several | 7.6.2.2 | ABCB1 or ABCC1 | -
Extracellular Transport of Sphingomyeline, Active Transport | ATP [cytosol] + H2O [cytosol] + SM pool [cytosol] => ADP [cytosol] + H+ [cytosol] + Pi [cytosol] + SM pool [extracellular] | several | 7.6.2.2 | ABCB1 or ABCC1 | -
Transport of Sphingomyelin (D18:0/24:1), Active Transport | ATP [cytosol] + H2O [cytosol] + Sm (D18:0/24:1), Sphingomyelin [cytosol] => ADP [cytosol] + H+ [cytosol] + Pi [cytosol] + Sm (D18:0/24:1), Sphingomyelin [extracellular] | several | 7.6.2.2 | ABCB1 or ABCC1 | -
Transport of Sphingomyelin (D18:1/14:0), Active Transport | ATP [cytosol] + H2O [cytosol] + Sm (D18:1/14:0), Sphingomyelin [cytosol] => ADP [cytosol] + H+ [cytosol] + Pi [cytosol] + Sm (D18:1/14:0), Sphingomyelin [extracellular] | several | 7.6.2.2 | ABCB1 or ABCC1 | -
Transport of Sphingomyelin (D18:1/15:0), Active Transport | ATP [cytosol] + H2O [cytosol] + Sm (D18:1/15:0), Sphingomyelin [cytosol] => ADP [cytosol] + H+ [cytosol] + Pi [cytosol] + Sm (D18:1/15:0), Sphingomyelin [extracellular] | several | 7.6.2.2 | ABCB1 or ABCC1 | -
Transport of Sphingomyelin (D18:1/16:0), Active Transport | ATP [cytosol] + H2O [cytosol] + Sm (D18:1/16:0), Sphingomyelin [cytosol] => ADP [cytosol] + H+ [cytosol] + Pi [cytosol] + Sm (D18:1/16:0), Sphingomyelin [extracellular] | several | 7.6.2.2 | ABCB1 or ABCC1 | -
Transport of Sphingomyelin (D18:1/16:1), Active Transport | ATP [cytosol] + H2O [cytosol] + Sm (D18:1/16:1), Sphingomyelin [cytosol] => ADP [cytosol] + H+ [cytosol] + Pi [cytosol] + Sm (D18:1/16:1), Sphingomyelin [extracellular] | several | 7.6.2.2 | ABCB1 or ABCC1 | -
Transport of Sphingomyelin (D18:1/17:0), Active | ATP [cytosol] + H2O [cytosol] + Sm (D18:1/17:0), Sphingomyelin [cytosol] => ADP [cytosol] + H+ [cytosol] + Pi [cytosol] + Sm (D18:1/17:0), Sphingomyelin [extracellular] | several | 7.6.2.2 | ABCB1 or ABCC1 | -
Transport of Sphingomyelin (D18:1/18:0), Active | ATP [cytosol] + H2O [cytosol] + Sm (D18:1/18:0), Sphingomyelin [cytosol] => ADP [cytosol] + H+ [cytosol] + Pi [cytosol] + Sm (D18:1/18:0), Sphingomyelin [extracellular] | several | 7.6.2.2 | ABCB1 or ABCC1 | -
Transport of Sphingomyelin (D18:1/18:1), Active | ATP [cytosol] + H2O [cytosol] + Sm (D18:1/18:1), Sphingomyelin [cytosol] => ADP [cytosol] + H+ [cytosol] + Pi [cytosol] + Sm (D18:1/18:1), Sphingomyelin [extracellular] | several | 7.6.2.2 | ABCB1 or ABCC1 | -
Transport of Sphingomyelin (D18:1/20:0), Active | ATP [cytosol] + H2O [cytosol] + Sm (D18:1/20:0), Sphingomyelin [cytosol] => ADP [cytosol] + H+ [cytosol] + Pi [cytosol] + Sm (D18:1/20:0), Sphingomyelin [extracellular] | several | 7.6.2.2 | ABCB1 or ABCC1 | -
Transport of Sphingomyelin (D18:1/20:1), Active | ATP [cytosol] + H2O [cytosol] + Sm (D18:1/20:1), Sphingomyelin [cytosol] => ADP [cytosol] + H+ [cytosol] + Pi [cytosol] + Sm (D18:1/20:1), Sphingomyelin [extracellular] | several | 7.6.2.2 | ABCB1 or ABCC1 | -
Transport of Sphingomyelin (D18:1/21:0), Active | ATP [cytosol] + H2O [cytosol] + Sm (D18:1/21:0), Sphingomyelin [cytosol] => ADP [cytosol] + H+ [cytosol] + Pi [cytosol] + Sm (D18:1/21:0), Sphingomyelin [extracellular] | several | 7.6.2.2 | ABCB1 or ABCC1 | -
Transport of Sphingomyelin (D18:1/22:0), Active Transport | ATP [cytosol] + H2O [cytosol] + Sm (D18:1/22:0), Sphingomyelin [cytosol] => ADP [cytosol] + H+ [cytosol] + Pi [cytosol] + Sm (D18:1/22:0), Sphingomyelin [extracellular] | several | 7.6.2.2 | ABCB1 or ABCC1 | -
Transport of Sphingomyelin (D18:1/22:1), Active | ATP [cytosol] + H2O [cytosol] + Sm (D18:1/22:1), Sphingomyelin [cytosol] => ADP [cytosol] + H+ [cytosol] + Pi [cytosol] + Sm (D18:1/22:1), Sphingomyelin [extracellular] | several | 7.6.2.2 | ABCB1 or ABCC1 | -
Transport of Sphingomyelin (D18:1/23:0), Active | ATP [cytosol] + H2O [cytosol] + Sm (D18:1/23:0), Sphingomyelin [cytosol] => ADP [cytosol] + H+ [cytosol] + Pi [cytosol] + Sm (D18:1/23:0), Sphingomyelin [extracellular] | several | 7.6.2.2 | ABCB1 or ABCC1 | -
Transport of Sphingomyelin (D18:0/24:0), Active Transport | ATP [cytosol] + H2O [cytosol] + Sm (D18:0/24:0), Sphingomyelin [cytosol] => ADP [cytosol] + H+ [cytosol] + Pi [cytosol] + Sm (D18:0/24:0), Sphingomyelin [extracellular] | several | 7.6.2.2 | ABCB1 or ABCC1 | -
Transport of Sphingomyelin (D18:0/25:0), Active Transport | ATP [cytosol] + H2O [cytosol] + Sm (D18:0/25:0), Sphingomyelin [cytosol] => ADP [cytosol] + H+ [cytosol] + Pi [cytosol] + Sm (D18:0/25:0), Sphingomyelin [extracellular] | several | 7.6.2.2 | ABCB1 or ABCC1 | -
Transport of 2-Hydroxy-Isocaproate, Extracellular, Uptake | 2-Hydroxy-Isocaproate [extracellular] <=> 2-Hydroxy-Isocaproate [cytosol] | several | - | - | -
Transport of Glutarate, Extracellular | Glutarate [cytosol] => Glutarate [extracellular] | several | - | - | -
Transport of 7Z, 10Z-Hexadecadienoic Acid into Cytosol | H+ [inner mitochondria] + 7Z,10Z-hexadecadienoic acid [mitochondria] => H+ [mitochondria] + 7Z,10Z-hexadecadienoic acid [cytosol] | several | - | UCP1 | 20388489, 18628202, 11446442, 10428973
Transport of 7Z, 10Z-Hexadecadienoic Acid into Extracellular Space | ATP [cytosol] + H2O [cytosol] + 7Z,10Z-hexadecadienoic acid [cytosol] => ADP [cytosol] + H+ [cytosol] + Pi [cytosol] + 7Z,10Z-hexadecadienoic acid [extracellular] | several | - | - | 24653705, 9831619, 5555776, 23104810
Transport of 7, 10, 13-Hexadecatrienoic Acid into Cytosol | H+ [inner mitochondria] + (Z,Z,Z)-7,10,13-hexadecatrienoic acid [mitochondria] => H+ [mitochondria] + (Z,Z,Z)-7,10,13-hexadecatrienoic acid [cytosol] | several | - | UCP1 | 20388489, 18628202, 11446442, 10428973
Transport of 7, 10, 13-Hexadecatrienoic Acid into Extracellular Space | ATP [cytosol] + H2O [cytosol] + (Z,Z,Z)-7,10,13-hexadecatrienoic acid [cytosol] => ADP [cytosol] + H+ [cytosol] + Pi [cytosol] + (Z,Z,Z)-7,10,13-hexadecatrienoic acid [extracellular] | several | - | - | 24653705, 9831619, 5555776, 23104810
Transport of (2E)-heptadecenoic acid, Mitochondrial | H+ [inner mitochondria] + (2E)-heptadecenoic acid [mitochondria] => H+ [mitochondria] + (2E)-heptadecenoic acid [cytosol] | several | - | UCP1 | 20388489, 18628202, 11446442, 10428973
Transport of (2E)-heptadecenoic acid, Extracellular | ATP [cytosol] + H2O [cytosol] + (2E)-heptadecenoic acid [cytosol] => ADP [cytosol] + H+ [cytosol] + Pi [cytosol] + (2E)-heptadecenoic acid [extracellular] | several | - | - | 24653705, 9831619, 5555776, 23104810
Transport of Trans, Cis, Cis-2, 11, 14-Eicosatrienoic Acid | ATP [cytosol] + H2O [cytosol] + trans,cis,cis-2,11,14-eicosatrienoic acid [cytosol] => ADP [cytosol] + H+ [cytosol] + Pi [cytosol] + trans,cis,cis-2,11,14-eicosatrienoic acid [extracellular] | several | - | - | -
Transport of 5, 8, 11, 14, 17-Eicosapentenoic Acid, Mitochondrial | H+ [inner mitochondria] + 5,8,11,14,17-eicosapentenoic acid [mitochondria] => H+ [mitochondria] + 5,8,11,14,17-eicosapentenoic acid [cytosol] | several | - | UCP1 | 20388489, 18628202, 11446442, 10428973
Transport of 5, 8, 11, 14, 17-Eicosapentenoic Acid, Extracellular Space | ATP [cytosol] + H2O [cytosol] + 5,8,11,14,17-eicosapentenoic acid [cytosol] => ADP [cytosol] + H+ [cytosol] + Pi [cytosol] + 5,8,11,14,17-eicosapentenoic acid [extracellular] | several | - | - | 24653705, 9831619, 5555776, 23104810
Transport of Androst-4-Ene-3, 17-Dione, Extracellular | 4-androstene-3,17-dione [cytosol] + ATP [cytosol] + H2O [cytosol] => 4-androstene-3,17-dione [extracellular] + ADP [cytosol] + H+ [cytosol] + Pi [cytosol] | several | - | ABCB1 | 15290871
Transport of 5Alpha-Androstane-3Alpha, 17Beta-Diol, Extracellular | 5alpha-androstane-3alpha,17beta-diol [cytosol] + ATP [cytosol] + H2O [cytosol] => 5alpha-androstane-3alpha,17beta-diol [extracellular] + ADP [cytosol] + H+ [cytosol] + Pi [cytosol] | several | - | ABCB1 | 15290871
Transport of 2-Hydroxyestradiol-17Beta, Extracellular | 2-hydroxyestradiol-17beta [cytosol] + ATP [cytosol] + H2O [cytosol] => 2-hydroxyestradiol-17beta [extracellular] + ADP [cytosol] + H+ [cytosol] + Pi [cytosol] | several | - | ABCB1 | 15290871
Transport of 2-Methoxyestrone, Extracellular | 2-methoxyestrone [cytosol] + ATP [cytosol] + H2O [cytosol] => 2-methoxyestrone [extracellular] + ADP [cytosol] + H+ [cytosol] + Pi [cytosol] | several | - | ABCB1 | 15290871
Transport of 2-Methoxyestradiol-17Beta, Extracellular | 2-methoxyestradiol-17beta [cytosol] + ATP [cytosol] + H2O [cytosol] => 2-methoxyestradiol-17beta [extracellular] + ADP [cytosol] + H+ [cytosol] + Pi [cytosol] | several | - | ABCB1 | 15290871
Transport of 21-Hydroxyallopregnanolone, Extracellular | 21-hydroxyallopregnanolone [cytosol] + ATP [cytosol] + H2O [cytosol] => 21-hydroxyallopregnanolone [extracellular] + ADP [cytosol] + H+ [cytosol] + Pi [cytosol] | several | - | ABCB1 | 15290871
Transport of 11-Deoxycortisol, Extracellular | 11-deoxycortisol [cytosol] + ATP [cytosol] + H2O [cytosol] => 11-deoxycortisol [extracellular] + ADP [cytosol] + H+ [cytosol] + Pi [cytosol] | several | - | ABCB1 | 15290871
Transport of 11-Deoxycorticosterone, Extracellular | 11-deoxycorticosterone [cytosol] + ATP [cytosol] + H2O [cytosol] => 11-deoxycorticosterone [extracellular] + ADP [cytosol] + H+ [cytosol] + Pi [cytosol] | several | - | ABCB1 | 15290871
Transport of Pregnenolone, Extracellular | ATP [cytosol] + H2O [cytosol] + pregnenolone [cytosol] => ADP [cytosol] + H+ [cytosol] + Pi [cytosol] + pregnenolone [extracellular] | several | - | - | 15290871
Transport of Allopregnanolone, Extracellular | allopregnanolone [cytosol] + ATP [cytosol] + H2O [cytosol] => ADP [cytosol] + allopregnanolone [extracellular] + H+ [cytosol] + Pi [cytosol] | several | - | ABCB1 | 15290871
Transport of 17Alpha-Hydroxyprogesterone, Extracellular | 17alpha-hydroxyprogesterone [cytosol] + ATP [cytosol] + H2O [cytosol] => 17alpha-hydroxyprogesterone [extracellular] + ADP [cytosol] + H+ [cytosol] + Pi [cytosol] | several | - | ABCB1 | 15290871
Transport of 17Alpha-Hydroxypregnenolone, Extracellular | 17alpha-hydroxypregnenolone [cytosol] + ATP [cytosol] + H2O [cytosol] => 17alpha-hydroxypregnenolone [extracellular] + ADP [cytosol] + H+ [cytosol] + Pi [cytosol] | several | - | ABCB1 | 15290871
Transport of 5Alpha-Pregnane-3, 20-Dione, Extracellular | 5alpha-pregnane-3,20-dione [cytosol] + ATP [cytosol] + H2O [cytosol] => 5alpha-pregnane-3,20-dione [extracellular] + ADP [cytosol] + H+ [cytosol] + Pi [cytosol] | several | - | ABCB1 | 15290871
Transport of Pregnenolone Sulfate, Extracellular | ATP [cytosol] + H2O [cytosol] + pregnenolone sulfate [cytosol] => ADP [cytosol] + H+ [cytosol] + Pi [cytosol] + pregnenolone sulfate [extracellular] | several | - | ABCB1 | 15290871
Transport of 17Alpha-Hydroxypregnenolone Sulfate, Extracellular | 17alpha-hydroxypregnenolone sulfate [cytosol] + ATP [cytosol] + H2O [cytosol] => 17alpha-hydroxypregnenolone sulfate [extracellular] + ADP [cytosol] + H+ [cytosol] + Pi [cytosol] | several | - | ABCB1 | 15290871
Transport (ATP-Dependent) into Extracellular Space | 4-hydroxy-2-nonenal [cytosol] + ATP [cytosol] + H2O [cytosol] => 4-hydroxy-2-nonenal [extracellular] + ADP [cytosol] + H+ [cytosol] + Pi [cytosol] | several | 7.6.2.2 | ABCC1 | 17121932
Transport by Glut-5 Transporter into Extracellular Space | D-glucarate [extracellular] <=> D-glucarate [cytosol] | several | - | - | 23084044
2-Hydroxyphenylacetate Proton Symport, Cytosol | 2-hydroxyphenylacetate [cytosol] + H+ [cytosol] <=> 2-hydroxyphenylacetate [extracellular] + H+ [extracellular] | several | - | SLC16A1 | 15686408
N (8)-Acetylspermidinium Transport, Cytosol | N8-acetylspermidine [cytosol] <=> N8-acetylspermidine [extracellular] | several | - | SLC22A1 | 23851697
Facilitated Diffusion Through Uniport Oct1 into Extracellular Space | N-methylhistamine [cytosol] <=> N-methylhistamine [extracellular] | several | - | SLC22A3 | 12883891, 16648665
Facilitated Diffusion Through Uniport Oct2 into Extracellular Space | N-methylsalsolinol [cytosol] <=> N-methylsalsolinol [extracellular] | several | - | SLC22A2 | 17460754
Transport by Pmat Transporter into Extracellular Space | H+ [cytosol] + N-methylsalsolinol [cytosol] <=> H+ [extracellular] + N-methylsalsolinol [extracellular] | several | - | SLC29A4 | 26376205
Facilitated Diffusion Through Uniport Oct2 into Extracellular Space | salsolinol [cytosol] <=> salsolinol [extracellular] | several | - | SLC22A2 | 17460754
Transport by Monocarboxylate Transporter-2 into Extracellular Space | 2-oxobutyrate [extracellular] + H+ [extracellular] <=> 2-oxobutyrate [cytosol] + H+ [cytosol] | several | - | SLC16A7 | 9786900, 17502341
transport of 2-oxobutyrate (cytosol to mitochondria) | 2-oxobutyrate [cytosol] + H+ [cytosol] => 2-oxobutyrate [mitochondria] + H+ [mitochondria] | several | - | SLC16A8 or SLC16A6 or SLC16A7 or SLC16A3 or SLC16A1 or SLC16A4 or SLC16A5 | 12107270, 12739169, 12829793, 17245649, 18375207, 8476015, 8557697, 9786900

Subsystem: Transport reactions